Automatic matches of the figure's words to Homo sapiens gene names (unchecked): LPL, MMP1, UCP1, ILK, UBC

Caption: The red color labels genes significantly down regulated in stage 1 compared with stage 0(q value < 0.005).The green color labels genes were expressed in sheep skin during secondary HF initiation, but not significant difference.
Paper: Integrated Analysis of the Roles of Long Noncoding RNA and Coding RNA Expression in Sheep (Ovis aries) Skin during Initiation of Secondary Hair Follicle. Yaojing Yue, et al. PLoS One. 2016;11(6):e0156890. PMC4898689, F8
Pathway figure: Integrated Analysis of the Roles of Long Noncoding RNA and Coding RNA Expression in Sheep (Ovis aries) Skin during Initiation of Secondary Hair Follicle
